# 2-Carboxy-2,5-dihydro-5-oxofuran-2-acetate
KEGG compound C01278
Also called: 5-Carboxy-2,5-dihydro-2-oxofuran-5-acetate; 4-Carboxymuconolactone; gamma-Carboxymuconolactone

## Properties
Formula: C7H6O6
Exact mass: 186.0164
Mol weight: 186.12

## Reactions
2-Carboxy-2,5-dihydro-5-oxofuran-2-acetate <=> 3-Carboxy-cis,cis-muconate (R03307, EC 5.5.1.2)
2-Carboxy-2,5-dihydro-5-oxofuran-2-acetate <=> 2-Oxo-2,3-dihydrofuran-5-acetate + CO2 (R03470, EC 4.1.1.44)

## Pathways
Benzoate degradation (map00362)
Metabolic pathways (map01100)
Microbial metabolism in diverse environments (map01120)
Degradation of aromatic compounds (map01220)

## Cross-references
PubChem: 4497
NIKKAJI: J1.705.604B
